Kinetic measurements of one enzymatic reaction
Arabidopsis thaliana: Cysteine endopeptidases (EC 3.4.22), CEP1 (Q9FGR9). Source: The cysteine protease CEP1, a key executor involved in tapetal programmed cell death, regulates pollen development in Arabidopsis (PMID 25035401).
  - forward direction; recombinant; 25 °C; kcat/Km(Arg-4-methylcoumaryl-7-amide) 87.62 M^-1 s^-1, Km(Arg-4-methylcoumaryl-7-amide) 0.0001596 ± 2.34e-06 M, Vmax 5.379e-07 ± 4.98e-09 mol s^-1 g^-1, kcat 0.01399 s^-1
Homo sapiens: Aminopeptidases (EC 3.4.11), LVRN (Q6Q4G3). Source: Laeverin/aminopeptidase Q, a novel bestatin-sensitive leucine aminopeptidase belonging to the M1 family of aminopeptidases (PMID 17525158).
  - forward direction; rate law Michaelis-Menten; recombinant; pH 7, 37 °C; kcat 2.9 ± 0.1 s^-1, kcat/Km(Arg-4-methylcoumaryl-7-amide) 8.36e+07 ± 3.3e+06 M^-1 s^-1, Km(Arg-4-methylcoumaryl-7-amide) 3.49e-05 ± 1.7e-06 M
Homo sapiens: Aminopeptidases (EC 3.4.11), AOPEP (Q8N6M6). Source: Identification of human aminopeptidase O, a novel metalloprotease with structural similarity to aminopeptidase B and leukotriene A4 hydrolase (PMID 15687497).
  - forward direction; tissue brain; rate law Michaelis-Menten; recombinant; pH 7.5, 37 °C; concentration(Arg-4-methylcoumaryl-7-amide) 5e-07 to 0.0005 M, concentration(unknown compound) 5e-09 M, kcat 0.0004 s^-1, Km(Arg-4-methylcoumaryl-7-amide) 6e-06 M
Homo sapiens: membrane alanyl aminopeptidase (EC 3.4.11.2), ANPEP (P15144). Source: Identification of human aminopeptidase O, a novel metalloprotease with structural similarity to aminopeptidase B and leukotriene A4 hydrolase (PMID 15687497).
  - forward direction; rate law Michaelis-Menten; pH 7.5, 37 °C; Km(Arg-4-methylcoumaryl-7-amide) 0.00014 M, kcat 9 s^-1, concentration(Arg-4-methylcoumaryl-7-amide) 5e-07 to 0.0005 M, concentration(unknown compound) 5e-12 M
Homo sapiens: aminopeptidase B (EC 3.4.11.6), ERAP2 (Q6P179). Source: Human leukocyte-derived arginine aminopeptidase. The third member of the oxytocinase subfamily of aminopeptidases (PMID 12799365).
  - forward direction; tissue leukocyte; rate law Michaelis-Menten; recombinant; pH 7.5, 37 °C; kcat 2.3 s^-1, Km(Arg-4-methylcoumaryl-7-amide) 3.18e-06 M, kcat/Km(Arg-4-methylcoumaryl-7-amide) 7.25e+05 M^-1 s^-1, concentration(unknown compound) 0.002 mg/ml, concentration(Arg-4-methylcoumaryl-7-amide) 0 to 2.5e-05 M
Saccharomyces cerevisiae: bleomycin hydrolase (EC 3.4.22.40).
  - forward direction; rate law Michaelis-Menten; recombinant; pH 7, 37 °C; Vmax 7.111e-07 mol s^-1 g^-1, concentration(Arg-4-methylcoumaryl-7-amide) 1.25e-07 to 0.0001 M, Km(Arg-4-methylcoumaryl-7-amide) 1.28e-05 M, concentration(unknown compound) 0.0013 mg/ml
Sus scrofa: leucyl aminopeptidase (EC 3.4.11.1), LAP3 (P28839). Source: Identification of human aminopeptidase O, a novel metalloprotease with structural similarity to aminopeptidase B and leukotriene A4 hydrolase (PMID 15687497).
  - forward direction; rate law Michaelis-Menten; pH 7.5, 37 °C; concentration(Arg-4-methylcoumaryl-7-amide) 5e-07 to 0.0005 M, Km(Arg-4-methylcoumaryl-7-amide) 0.00021 M, concentration(unknown compound) 5e-12 M, kcat 7 s^-1

Reaction: H2O + Arg-4-methylcoumaryl-7-amide <-> L-Arginine + 7-Amino-4-methylcoumarin (SABIO-RK)